MNXR148308: 1,4-lactone hydroxyacylhydrolase

Reaction: H(+) (MNXM1) + 4-hydroxybutanoate (MNXM728793) = gamma-butyrolactone (MNXM8632) + H2O (WATER)
Mass and charge balanced.
Compounds:
- H(+) (MNXM1; mnx:PROTON), H, charge 1, SMILES [H+]
- 4-hydroxybutanoate (MNXM728793; chebi:16724), C4H7O3, charge -1, SMILES O=C([O-])CCCO
- gamma-butyrolactone (MNXM8632; chebi:42639), C4H6O2, charge 0, SMILES O=C1CCCO1
- H2O (WATER; mnx:WATER), H2O, charge 0, SMILES [H]O[H]
EC numbers: 3.1.1.25 (1,4-lactonase)

The same reaction in each source database:
- KEGG R03708 (1,4-lactone hydroxyacylhydrolase): gamma-Butyrolactone + H2O <=> 4-Hydroxyacid
- ModelSEED rxn39414 (1,4-Lactone hydroxyacylhydrolase): H2O + 1,4-Lactone = H+ + 4-Hydroxybutanoate
